MNXR176870: 5-methyltetrahydrofolate:ferredoxin oxidoreductase

Reaction: (6R)-5,10-methylene-5,6,7,8-tetrahydrofolate + 2 H(+) + 2 Reduced-ferredoxins = (6S)-5-methyl-5,6,7,8-tetrahydrofolate + 2 Oxidized-ferredoxins
Mass and charge balanced.
Compounds:
- (6R)-5,10-methylene-5,6,7,8-tetrahydrofolate (MNXM1102150; chebi:15636), C20H21N7O6, charge -2, SMILES NC1=NC2=C(C(=O)N1)N1CN(C3=CC=C(C(=O)N[C@@H](CCC(=O)[O-])C(=O)[O-])C=C3)C[C@H]1CN2
- H(+) (MNXM1; mnx:PROTON), H, charge 1, SMILES [H+]
- Reduced-ferredoxins (MNXM681091; seedM:cpd28082), Fe2S2*8, charge 5, SMILES [*][*][Fe+2]1([*][*])S[Fe+3]([*][*])([*][*])S1
- (6S)-5-methyl-5,6,7,8-tetrahydrofolate (MNXM1363963; chebi:18608), C20H23N7O6, charge -2, SMILES CN1C2=C(N=C(N)NC2=O)NC[C@@H]1CNC1=CC=C(C(=O)N[C@@H](CCC(=O)[O-])C(=O)[O-])C=C1
- Oxidized-ferredoxins (MNXM588581; seedM:cpd27757), Fe2S2*8, charge 6, SMILES [*][*][Fe+3]1([*][*])S[Fe+3]([*][*])([*][*])S1
EC numbers: 1.5.7.1 (methylenetetrahydrofolate reductase (ferredoxin))

The same reaction in each source database:
- ModelSEED rxn24034 (5-methyltetrahydrofolate:ferredoxin oxidoreductase; 5,10-methylenetetrahydrofolate reductase; RXN-5061.c; methylenetetrahydrofolate reductase (ferredoxin)): 5-Methyltetrahydrofolate + 2 Oxidized-ferredoxins = 2 H+ + 5-10-Methylenetetrahydrofolate + 2 Reduced-ferredoxins
